Organism: Aspergillus nidulans (Emericella nidulans)

Member: Phenylacetate 2-hydroxylase, gene phacA, UniProt Q9Y7G5, EC 1.14.14.54
  2-phenylacetate + reduced [NADPH--hemoprotein reductase] + O2 = (2-hydroxyphenyl)acetate + oxidized [NADPH--hemoprotein reductase] + H2O + H(+) [RHEA:53392] PMID:10329644
Member: 3-hydroxyphenylacetate 6-hydroxylase, gene phacB, UniProt Q078T0, EC 1.14.13.63
  3-hydroxyphenylacetate + NADH + O2 + H(+) = homogentisate + NAD(+) + H2O [RHEA:22208] PMID:10329644, PMID:17189487
  3-hydroxyphenylacetate + NADPH + O2 + H(+) = homogentisate + NADP(+) + H2O [RHEA:22204] PMID:10329644, PMID:17189487
  3,4-dihydroxyphenylacetate + NADH + O2 + H(+) = 2,4,5-trihydroxyphenylacetate + NAD(+) + H2O [RHEA:54088] PMID:10329644, PMID:17189487
  3,4-dihydroxyphenylacetate + NADPH + O2 + H(+) = 2,4,5-trihydroxyphenylacetate + NADP(+) + H2O [RHEA:54092] PMID:10329644, PMID:17189487
  Function: Catalyzes the hydroxylation of 3-hydroxyphenylacetate and 3,4-dihydroxyphenylacetate to 2,5-dihydroxyphenylacetate (homogentisate) and 2,4,5-trihydroxyphenylacetate, respectively. Both of these compounds are used as substrate by homogentisate dioxygenase in the homogentisate pathway. The homogentisate pathway is used to catabolize phenylacetate and use it as a carbon source. Can also catalyze the hydroxylation of phenylacetate to 2-hydroxyphenylacetate at low efficiency to compensate for loss of phacA.

Pathway: phenylacetate degradation (aromatic compound metabolism) in Aspergillus nidulans (Emericella nidulans).
